Drug: Vamorolone (USAN/INN)
KEGG drug D11000
Also called: Agamree (TN)

Properties:
- Formula: C22H28O4
- Exact mass: 356.1988
- Mol weight: 356.45

Efficacy:
- Anti-inflammatory, Glucocorticoid receptor agonist

Diseases:
- Duchenne muscular dystrophy

Targets:
- NR3C1 (GR)

Pathways of the targets:
- Neuroactive ligand-receptor interaction (hsa04080)

Metabolism:
- Enzyme: CYP3A4, CYP3A5, CYP2C8, UGT1A3, UGT2B7, UGT2B17

Class:
- Anti-inflammatory
- DG01955  Corticosteroid
- DG02068  Glucocorticoid
- Metabolizing enzyme substrate
- DG02918  CYP2C8 substrate
- DG01633  CYP3A/CYP3A4 substrate
- DG02913  CYP3A4 substrate
- DG02925  CYP3A5 substrate
- DG02924  UGT substrate
- DG03184  UGT1A3 substrate
- DG03190  UGT2B7 substrate
- DG03181  UGT2B17 substrate

Classification:
- Anatomical Therapeutic Chemical (ATC) classification > H SYSTEMIC HORMONAL PREPARATIONS, EXCL. SEX HORMONES AND INSULINS > H02 CORTICOSTEROIDS FOR SYSTEMIC USE > H02A CORTICOSTEROIDS FOR SYSTEMIC USE, PLAIN > H02AB Glucocorticoids > H02AB18 Vamorolone
- USP drug classification > Genetic, Enzyme, or Protein Disorder: Replacement, Modifiers, Treatment > Vamorolone
- Drug groups > Anti-inflammatory > DG01955  Corticosteroid > DG02068  Glucocorticoid
- Drug groups > Metabolizing enzyme substrate > DG02918  CYP2C8 substrate
- Drug groups > Metabolizing enzyme substrate > DG01633  CYP3A/CYP3A4 substrate > DG02913  CYP3A4 substrate
- Drug groups > Metabolizing enzyme substrate > DG02925  CYP3A5 substrate
- Drug groups > Metabolizing enzyme substrate > DG02924  UGT substrate > DG03184  UGT1A3 substrate
- Drug groups > Metabolizing enzyme substrate > DG02924  UGT substrate > DG03190  UGT2B7 substrate
- Drug groups > Metabolizing enzyme substrate > DG02924  UGT substrate > DG03181  UGT2B17 substrate
- Drug classes > Anti-inflammatory > DG01955  Corticosteroid
- Target-based classification of drugs > Nuclear receptors > Estrogen like receptors > 3-Ketosteroid receptor > NR3C1 (GR)
- New drug approvals in the USA [br08319.html] > New molecular entities and new therapeutic biological products
- New drug approvals in Europe [br08329.html] > European public assessment reports (EPAR) authorised medicine
- New drug approvals in the USA, Europe and Japan [br08328.html] > Approval dates by FDA, EMA and PMDA
- Drug metabolizing enzymes and transporters [br08309.html] > Drug metabolizing enzymes

Comment:
- Treatment of Duchenne muscular dystrophy, rheumatoid arthritis, asthma, Crohn's disease, ulcerative colitis, multiple sclerosis
- ATC code: H02AB18
- Product: D11000<US>

Cross-references:
- CAS: 13209-41-1
- PubChem: 342581839
